Organism: Shewanella sp MR-4
Source: RegPrecise 3
Regulator type: Transcription factor
Regulation mode: repressor
Size: 8 genes in 4 operons
Method: comparative genomics reconstruction; positions are relative to the first gene's start codon

Regulated operons:
Operon malZ-glcP
  Sites: TGTGCATACGTATTCAAT at -312 (score 6.1); TTTGCATACGTATGCAGG at -163 (score 6.2)
  malZ (Shewmr4_2133): Maltodextrin glucosidase (EC 3.2.1.20)
  glcP (Shewmr4_2132): Predicted glucose transporter in maltodextrin utilization gene cluster
Operon omp(Mal)-susA-amy2
  Sites: CCTGCATACGTATGCAAA at -353 (score 6.2); ATTGAATACGTATGCACA at -204 (score 6.1)
  omp(Mal) (Shewmr4_2134): Predicted maltose-specific TonB-dependent receptor
  susA (Shewmr4_2135): Neopullulanase (EC 3.2.1.135)
  amy2 (Shewmr4_2136): Alpha-amylase (EC 3.2.1.1)
Operon susB
  Site: GGTGAATACGTATGCAAA at -90 (score 6)
  susB (Shewmr4_1876): Alpha-glucosidase (EC 3.2.1.20)
Operon malT-cga
  Site: GATGAATACGTATGTAAG at -378 (score 5.6)
  malT (Shewmr4_1870): Predicted maltose transporter MalT
  cga (Shewmr4_1869): Glucoamylase (EC 3.2.1.3)

Regulon: MalR regulon
Biological process: Maltodextrin utilization
Effector: Maltose
Regulator family: LacI
Regulator locus tag: Shewmr4_1769
Regulog: MalR - Shewanellaceae
